Reaction: H2O + L-Leucine + O2 <-> NH3 + H2O2 + 4-Methyl-2-oxopentanoate (SABIO-RK)

Agkistrodon rhodostoma: L-amino-acid oxidase (EC 1.4.3.2).
  O2 + L-Leucine + H2O => NH3 + 4-Methyl-2-oxopentanoate + H2O2; rate law Michaelis-Menten; pH 8.5, 25 °C; Km(L-Leucine) 0.00063 M, concentration(unknown compound) 0.002 to 0.007 mg/ml, kcat/Km(L-Leucine) 5238 M^-1 s^-1, kcat 3.3 s^-1
Bothriechis schlegelii: L-amino-acid oxidase (EC 1.4.3.2), A0A024BTN9. Source: Characterization and cDNA sequence of Bothriechis schlegeliil-amino acid oxidase with antibacterial activity (PMID 24875315).
  L-Leucine + H2O + O2 => 4-Methyl-2-oxopentanoate + NH3 + H2O2; tissue venom; cofactor FAD; rate law Michaelis-Menten; pH 8, 37 °C; kcat/Km(L-Leucine) 8.063e+04 M^-1 s^-1, concentration(unknown compound) 0.1 mg/ml, Km(L-Leucine) 1.637e-05 M, kcat 1.32 s^-1, concentration(L-Leucine) 0 to 8e-05 M, Vmax 6.5e-09 M s^-1
Bungarus fasciatus: L-amino-acid oxidase (EC 1.4.3.2), A8QL52. Source: Purification, characterization and biological activities of the L-amino acid oxidase from Bungarus fasciatus snake venom (PMID 19393676).
  O2 + H2O + L-Leucine => NH3 + 4-Methyl-2-oxopentanoate + H2O2; tissue venom; cofactor FAD; rate law Michaelis-Menten; pH 8.5, 25 °C; concentration(unknown compound) 0.004 to 0.02 mg/ml, kcat/Km(L-Leucine) 1.689e+04 M^-1 s^-1, Km(L-Leucine) 0.06069 M, kcat 1025 s^-1
Cerastes cerastes: L-amino-acid oxidase (EC 1.4.3.2), P0DQH9. Source: Heterodimeric l-amino acid oxidase enzymes from Egyptian Cerastes cerastes venom: Purification, biochemical characterization and partial amino acid sequencing (PMID 30647580).
  O2 + H2O + L-Leucine => 4-Methyl-2-oxopentanoate + H2O2 + NH3; tissue venom; rate law Michaelis-Menten; 37 °C; concentration(L-Leucine) 0 to 0.0075 M, Vmax 2.25e-09 mol/s, Km(L-Leucine) 0.00067 M
  O2 + L-Leucine + H2O => 4-Methyl-2-oxopentanoate + H2O2 + NH3; tissue venom; rate law Michaelis-Menten; 37 °C; Km(L-Leucine) 0.00082 M, concentration(L-Leucine) 0 to 0.0075 M, Vmax 1.45e-09 mol/s
Crotalus durissus cumanensis: L-amino-acid oxidase (EC 1.4.3.2), K9N7B7. Source: Cloning and characterization of an antibacterial L-amino acid oxidase from Crotalus durissus cumanensis venom (PMID 23287728).
  L-Leucine + H2O + O2 => NH3 + 4-Methyl-2-oxopentanoate + H2O2; tissue venom; cofactor FAD; rate law Michaelis-Menten; pH 8, 37 °C; kcat/Km(L-Leucine) 1.95e+05 M^-1 s^-1, Km(L-Leucine) 9.23e-06 M, kcat 1.8 s^-1, Vmax 7.667e-09 M s^-1, concentration(unknown compound) 0.1 mg/ml, concentration(L-Leucine) 0 to 3.8e-05 M
Daboia russelii: L-amino-acid oxidase (EC 1.4.3.2), G8XQX1. Source: Cloning, characterization and mutagenesis of Russell's viper venom L-amino acid oxidase: Insights into its catalytic mechanism (PMID 21802487).
  O2 + L-Leucine + H2O => H2O2 + 4-Methyl-2-oxopentanoate + NH3; tissue venom; cofactor FAD; rate law Michaelis-Menten; pH 7.5, 25 °C; kcat/Km(L-Leucine) 2.153e+04 M^-1 s^-1, concentration(L-Leucine) 3e-08 to 9.79e-05 M, Km(L-Leucine) 0.00049 M, concentration(unknown compound) 0.002 mg/ml
Daboia russelii: L-amino-acid oxidase (EC 1.4.3.2), P0DI90. Source: Two L-amino acid oxidase isoenzymes from Russell's viper (Daboia russelli russelli) venom with different mechanisms of inhibition by substrate analogs (PMID 18384385).
  O2 + H2O + L-Leucine => NH3 + H2O2 + 4-Methyl-2-oxopentanoate; tissue venom; cofactor FAD; rate law Michaelis-Menten; pH 6.8, 25 °C; concentration(L-Leucine) 1.5e-05 to 0.0001 M, kcat/Km(L-Leucine) 2.03e+04 M^-1 s^-1, Km(L-Leucine) 0.0005997 M, concentration(unknown compound) 1.5e-08 to 3e-08 M
Daboia russelii: L-amino-acid oxidase (EC 1.4.3.2), P86535. Source: Two L-amino acid oxidase isoenzymes from Russell's viper (Daboia russelli russelli) venom with different mechanisms of inhibition by substrate analogs (PMID 18384385).
  H2O + O2 + L-Leucine => 4-Methyl-2-oxopentanoate + H2O2 + NH3; tissue venom; cofactor FAD; rate law Michaelis-Menten; pH 6.8, 25 °C; Km(L-Leucine) 0.0007508 M, kcat/Km(L-Leucine) 4.32e+04 M^-1 s^-1, concentration(L-Leucine) 1.5e-05 to 0.0001 M, concentration(unknown compound) 1.5e-08 to 3e-08 M
Naja kaouthia: L-amino-acid oxidase (EC 1.4.3.2), P0C2D4. Source: Purification and properties of the L-amino acid oxidase from monocellate cobra (Naja naja kaouthia) venom (PMID 1612186).
  H2O + L-Leucine + O2 => 4-Methyl-2-oxopentanoate + H2O2 + NH3; tissue venom; rate law Michaelis-Menten; pH 8.5, 25 °C; kcat/Km(L-Leucine) 3.542e+04 M^-1 s^-1, concentration(unknown compound) 0.0024 mg/ml, kcat 23.38 s^-1, Km(L-Leucine) 0.00066 M
Naja oxiana: L-amino-acid oxidase (EC 1.4.3.2), P0DI91. Source: L-Amino acid oxidase from Naja naja oxiana venom (PMID 18294891).
  H2O + O2 + L-Leucine => 4-Methyl-2-oxopentanoate + NH3 + H2O2; tissue venom; cofactor FAD; rate law Michaelis-Menten; pH 8.5; kcat 47.98 ± 2.45 s^-1, Km(L-Leucine) 0.00075 ± 8e-05 M, concentration(unknown compound) 0.0016 mg/ml, kcat/Km(L-Leucine) 6.397e+04 M^-1 s^-1, concentration(L-Leucine) 2e-05 to 0.002 M
Ophiophagus hannah: L-amino-acid oxidase (EC 1.4.3.2).
  L-Leucine + O2 + H2O => NH3 + 4-Methyl-2-oxopentanoate + H2O2; rate law Michaelis-Menten; pH 5, 25 °C; kcat/Km(L-Leucine) 1.917e+04 M^-1 s^-1, Km(L-Leucine) 0.000571 M, concentration(unknown compound) 0.005 mg/ml, kcat 11 s^-1
  L-Leucine + H2O + O2 => H2O2 + 4-Methyl-2-oxopentanoate + NH3; rate law Michaelis-Menten; pH 6, 25 °C; Km(L-Leucine) 0.000357 M, kcat/Km(L-Leucine) 8.076e+04 M^-1 s^-1, kcat 28.8 s^-1, concentration(unknown compound) 0.005 mg/ml
  O2 + L-Leucine + H2O => 4-Methyl-2-oxopentanoate + NH3 + H2O2; rate law Michaelis-Menten; pH 6.5, 25 °C; kcat 66.7 s^-1, concentration(unknown compound) 0.005 mg/ml, Km(L-Leucine) 0.0005 M, kcat/Km(L-Leucine) 1.333e+05 M^-1 s^-1
  O2 + L-Leucine + H2O => 4-Methyl-2-oxopentanoate + NH3 + H2O2; rate law Michaelis-Menten; pH 7, 25 °C; kcat 93.9 s^-1, Km(L-Leucine) 0.000435 M, concentration(unknown compound) 0.005 mg/ml, kcat/Km(L-Leucine) 2.16e+05 M^-1 s^-1
  H2O + O2 + L-Leucine => NH3 + 4-Methyl-2-oxopentanoate + H2O2; rate law Michaelis-Menten; pH 7.5, 25 °C; kcat 90 s^-1, kcat/Km(L-Leucine) 4.502e+05 M^-1 s^-1, Km(L-Leucine) 0.0002 M, concentration(unknown compound) 0.005 mg/ml
  L-Leucine + H2O + O2 => 4-Methyl-2-oxopentanoate + H2O2 + NH3; rate law Michaelis-Menten; pH 8, 25 °C; kcat/Km(L-Leucine) 4.805e+05 M^-1 s^-1, Km(L-Leucine) 0.0002 M, concentration(unknown compound) 0.005 mg/ml, kcat 96.1 s^-1
  L-Leucine + O2 + H2O => H2O2 + NH3 + 4-Methyl-2-oxopentanoate; rate law Michaelis-Menten; pH 8.5, 25 °C; kcat/Km(L-Leucine) 4.811e+05 M^-1 s^-1, concentration(unknown compound) 0.005 mg/ml, Km(L-Leucine) 0.0002 M, kcat 96.2 s^-1
  L-Leucine + O2 + H2O => 4-Methyl-2-oxopentanoate + NH3 + H2O2; rate law Michaelis-Menten; pH 9, 25 °C; kcat/Km(L-Leucine) 4.295e+05 M^-1 s^-1, concentration(unknown compound) 0.005 mg/ml, Km(L-Leucine) 0.000217 M, kcat 93.2 s^-1
  L-Leucine + H2O + O2 => H2O2 + NH3 + 4-Methyl-2-oxopentanoate; rate law Michaelis-Menten; pH 10, 25 °C; Km(L-Leucine) 0.00143 M, kcat 96.1 s^-1, concentration(unknown compound) 0.005 mg/ml, kcat/Km(L-Leucine) 6.72e+04 M^-1 s^-1
  O2 + L-Leucine + H2O => 4-Methyl-2-oxopentanoate + H2O2 + NH3; rate law Michaelis-Menten; pH 8.5, 25 °C; kcat/Km(L-Leucine) 4.811e+05 M^-1 s^-1, kcat 96.2 s^-1, concentration(unknown compound) 0.005 mg/ml, Km(L-Leucine) 0.0002 M
Rattus norvegicus: L-amino-acid oxidase (EC 1.4.3.2).
  L-Leucine + H2O + O2 => NH3 + H2O2 + 4-Methyl-2-oxopentanoate; rate law Michaelis-Menten; pH 9, 37 °C; Km(L-Leucine) 0.012 M
Rattus norvegicus: L-amino-acid oxidase (EC 1.4.3.2), Hao2 (Q07523). Source: Rat kidney L-alpha-hydroxy acid oxidase: isolation of enzyme with one flavine coenzyme per two subunits (PMID 1148170).
  L-Leucine + O2 + H2O => NH3 + 4-Methyl-2-oxopentanoate + H2O2; tissue kidney; rate law Michaelis-Menten; pH 8.4, 25 °C; Vmax 3.5e-07 mol s^-1 g^-1, Km(L-Leucine) 0.015 M
Trimeresurus purpureomaculatus: L-amino-acid oxidase (EC 1.4.3.2), P0DPS2. Source: Cytotoxic, Anti-Proliferative and Apoptosis Activity of l-Amino Acid Oxidase from Malaysian Cryptelytrops purpureomaculatus (CP-LAAO) Venom on Human Colon Cancer Cells (PMID 29890640).
  H2O + L-Leucine + O2 => 4-Methyl-2-oxopentanoate + NH3 + H2O2; tissue venom; cofactor FAD; rate law Michaelis-Menten; pH 7.8, 37 °C; Km(L-Leucine) 0.004376 M, Vmax 0.0002795 M s^-1, concentration(L-Leucine) 0.00156 to 0.1 M
Vipera berus berus: L-amino-acid oxidase (EC 1.4.3.2), P0C2D7. Source: Isolation and characterization of an apoptotic and platelet aggregation inhibiting L-amino acid oxidase from Vipera berus berus (common viper) venom (PMID 16574513).
  H2O + O2 + L-Leucine => NH3 + 4-Methyl-2-oxopentanoate + H2O2; tissue venom; cofactor FAD; rate law Michaelis-Menten; pH 8.5, 25 °C; kcat/Km(L-Leucine) 2.082e+05 M^-1 s^-1, concentration(L-Leucine) 2e-05 to 0.002 M, concentration(unknown compound) 0.0004 mg/ml, kcat 75.16 s^-1, Km(L-Leucine) 0.000361 M